Hydroxyisopatchoulenone
KEGG compound C09686

## Properties
Formula: C15H22O2
Exact mass: 234.1620
Mol weight: 234.33

## Classification
Phytochemical compounds > Terpenoids > Sesquiterpenoids (C15) > Others

## Cross-references
CAS: 63512-80-1
PubChem: 11876
KNApSAcK: C00003149
NIKKAJI: J2.249.546A
